IPA networks analysis of differentially expressed proteins in G6PC3 deficiencyIngenuity Pathway Analysis (IPA)-based network 2 of the 148 differentially expressed protein panel
Comprehensive multi-omics analysis of G6PC3 deficiency-related congenital neutropenia with inflammatory bowel disease. Majed Dasouki, et al. iScience. 2021 Mar 19;24(3):102214. PMC7960940, F8

IPA networks analysis of differentially expressed proteins in G6PC3 deficiencyIngenuity Pathway Analysis (IPA)-based network 2 of the 148 differentially expressed protein panel. The network is displayed graphically as nodes (gene/gene products) and edges (the biological relationship between nodes). The node color intensity indicates the expression of genes: red is upregulated and green is downregulated in plasma. The fold change values of differentially expressed proteins are indicated under each corresponding node. Node shapes indicate the functional class of the gene product as shown in the key.

Automatic matches of the figure's words to Homo sapiens gene names (unchecked): S100B, JUND, AGER, AN, IL6, F2, F8, TAF8, CCL3, CD28, IL13, VWF, IGHG2, F9, SAA1, IGHG3, CD40, AGT, GP1BA, F5, TNFSF8, MCL1, IRF7, SATB1, DNAJA1, HBB
